Candidate Homo sapiens genes, from OCR of the figure and alias matching: LAP, CRNDE, CTNNB1, CASC11, HNRNPK, SNHG16, UCA1, MMP7, CCND1

Caption: Proliferation-associated lncRNAs act on at specific functional sites of the Wnt signaling pathway
Paper: Long non-coding RNAs: crucial regulators of gastrointestinal cancer cell proliferation. Jiaxin Chen, et al. Cell Death Discov. 2018;4:50. PMC5919979, F4
Pathway figure: Proliferation-associated lncRNAs act on at specific functional sites of the Wnt signaling pathway
